A lipid-related gene of Mus musculus (LIPID MAPS Proteome Database).

Catalytic Activity: 11-cis-retinol-[retinal-binding-protein] + NAD(+) = 11-cis-retinal-[retinol-binding-protein] + NADH.
Disruption Phenotype: Mutant mice develop normally and are fertile. No abnormalities can be found in the retinal structure, rhodopsin content and fundus appearance of their eyes. Mice display a mild visual phenotype of impaired dark adaptation and accumulation of 11-cis- and 13-cis-retinols and 11-cis- and 13- cis-retinyl esters in the eyes.
Enzyme Regulation: Inhibited by 9-cis-, 13-cis- and all-trans- retinoic acids, with the most potent inhibitor being 13-cis- retinoic acid. Weakly inhibited by oleic acid.
Function: Stereospecific 11-cis retinol dehydrogenase, which catalyzes the final step in the biosynthesis of 11-cis retinaldehyde, the universal chromophore of visual pigments. Also able to oxidize 9-cis-retinol and 13-cis-retinol, but not all- trans-retinol. Active in the presence of NAD as cofactor but not in the presence of NADP. {ECO:0000269 PubMed:10588954, ECO:0000269 PubMed:9539749}.
Pathway: Cofactor metabolism; retinol metabolism.
Similarity: Belongs to the short-chain dehydrogenases/reductases (SDR) family.
Subcellular Location: Membrane ; Peripheral membrane protein . Endoplasmic reticulum lumen .
Tissue Specificity: Expressed in eye, liver, kidney, brain, intestine, placenta, epididymus and submaxillary gland. In eye, strongly expressed in the retinal pigment epithelium, with lower expression levels detected in the inner segment of the photoreceptor cells and in the outer plexiform layer. In kidney, strong expression detected in the distal tubules and the transitional epithelium in the renal pelvis, with weaker expression detected in the epithelium of the outer stripe of the outer zone of the medulla. In liver, detected in hepatocytes in the centrilobular area. In lung, present in Clara cells in the epithelium of the bronchiole, in parenchyma and in cartilage surrounding the secondary bronchi. In skin, expressed in epidermis, hair follicles and mast cells in the dermis. Expressed in heart (PubMed:10588954 and PubMed:10739682). Not detected in heart (PubMed:9539749). Not detected in lung, spleen, skeletal muscle and testis. {ECO:0000269 PubMed:10588954, ECO:0000269 PubMed:10739682, ECO:0000269 PubMed:9539749, ECO:0000269 PubMed:9654122}.
GO function: oxidoreductase activity (IEA)
GO process: response to stimulus (IEA); retinol metabolic process (IEA); visual perception (IEA)
GO component: cell body (IEA); endoplasmic reticulum lumen (IDA); membrane (IEA)
Domains: Glucose/ribitol dehydrogenase; NAD(P)-binding domain; Short-chain dehydrogenase/reductase SDR

The entry described above is Rdh5, retinol dehydrogenase 5 (Mus musculus).